IL2RG: innate immunity interactions
Curated in InnateDB. Organism: Homo sapiens.

Complex of 3 interactors (physical association). anti bait coimmunoprecipitation, kidney cell line, PMID 8266078
Complex of 3 interactors (physical association). coimmunoprecipitation, kidney, PMID 8266077
Complex of 3 interactors (physical association). isothermal titration calorimetry, PMID 15178252
Complex of 3 interactors (physical association). protein cross-linking with a bifunctional reagent, blast cell, PMID 8568232
Complex of 3 interactors (physical association). protein cross-linking with a bifunctional reagent, kidney cell line, PMID 8026467
Complex of 3 interactors (physical association). protein cross-linking with a bifunctional reagent, natural killer cell, acute lymphoblastic leukemia cell line, PMID 8568232
Complex of 4 interactors (physical association). isothermal titration calorimetry, PMID 15178252; protein cross-linking with a bifunctional reagent, blast cell, PMID 8568232
IL2 interacts with IL2RG (physical association). biophysical, PMID 8006584; anti tag coimmunoprecipitation, T cell, leukemia cell, PMID 11418623; anti tag coimmunoprecipitation, natural killer cell, acute lymphoblastic leukemia cell line, PMID 7681595; pull down, natural killer cell, acute lymphoblastic leukemia cell line, PMID 7681595
IL21 interacts with IL2RG (physical association). anti tag coimmunoprecipitation, T cell, leukemia cell line, PMID 11418623; protein cross-linking with a bifunctional reagent, T cell, leukemia cell line, PMID 11418623
IL21 interacts with IL2RG (physical association; IL21 dna). anti tag coimmunoprecipitation, T cell, leukemia cell line, PMID 11418623; protein cross-linking with a bifunctional reagent, T cell, leukemia cell line, PMID 11418623
IL2RB interacts with IL2RG (physical association). anti bait coimmunoprecipitation, T cell, PMID 1545122; anti bait coimmunoprecipitation, fibroblast, kidney, PMID 8026467; anti bait coimmunoprecipitation, natural killer cell, acute lymphoblastic leukemia cell line, PMID 7681595
IL2RG physically interacts with IL13RA1 (physical interaction). coimmunoprecipitation, myofibroblast cell, lung, PMID 12207328
IL7R interacts with IL2RG (physical association). anti bait coimmunoprecipitation, CD4-positive helper T cell, PMID 20167604; proximity ligation assay, PMID 23726671
JAK2 interacts with IL2RG (physical association). affinity chromatography technology, PMID 8041779; coimmunoprecipitation, epithelial cell, embryonic kidney cell line, PMID 24608040
JAK2 physically interacts with IL2RG (physical interaction). coimmunoprecipitation, acute lymphoblastic leukemia cell line, PMID 8041779
JAK3 physically interacts with IL2RG (physical interaction). coimmunoprecipitation, T cell, PMID 7973657
Phosphorylation of IL2RG by JAK3 (phosphorylation; JAK3 as enzyme, IL2RG as enzyme target). in-gel kinase assay, fibroblast, kidney, PMID 10629052